c-Met-mediated oncogenic signaling (from Peruzzi et al)
Analysis and significance of c-MET expression in adenoid cystic carcinoma of the salivary gland . Diana Bell, et al. Cancer Biol Ther. 2015 Jun;16(6):834-838. PMC4622840, F1

c-Met-mediated oncogenic signaling (from Peruzzi et al). Activation of c-Met-mediated oncogenic signaling occurs most commonly through aberrant paracrine HGF stimulation and consequent receptor overexpression or through autocrine HGF production, receptor mutation, gene amplification or rearrangement. Increased cell proliferation, survival, motility, and extracellular matrix degradation resulting from pathway activation contributes to tumor growth, invasiveness, and metastasis. At least 3 routes of pathway intervention have been followed as selective anticancer drug development strategies: antagonism of ligand binding, inhibition of TK catalytic function, and blockade of interactions between activated receptors and downstream intracellular effectors.© American Association for Cancer Research. Reproduced by permission of American Association for Cancer Research. Permission to reuse must be obtained from the rightsholder.

Possible Homo sapiens genes, matched automatically to the figure's text: HGF, GRB2, IMPACT, AR
